SynGO synapse annotation of SLC1A6
Organism: Homo sapiens
Type: Gene Ontology causal activity model
Rationale: The paper charactrerizes EAAT4 as a L-glutamate and L-aspartate transporter that shuttles these across membranes in a sodium-dependent manner. Table 1 summarized the results of an 3H-L-glutamate and 3H-L-aspartate uptake assays in Xenopus oocytes expressing the transporter. Injected oocytes had a 30-fold higher uptake of the compounds than uninjected controls. rule: NAS_MFCC-BP rationale: Protein has "glutamate transmembrane transporter activity" and is localized in the presynaptic membrane (show with high-resolution technique). The inference to term 'neurotransmitter uptake (GO:0001504)' is trivial and non-controversial. Pinf_CC: [O35921] SynGO ID 771 (PMID:9570792, EM). Experimental description: '... were used to amplify complementary DNAs from human cerebellar messenger RNA.'
Gene products: SLC1A6

Annotated activities:
1. activity of SLC1A6 [author statement without traceable support, cell-based assay, over expression analysis, transport assay: PMID 7791878]
   part of: neurotransmitter uptake [PMID 7791878]